Swainston2016 - Reconstruction of human metabolic network (Recon 2.2) (BioModels MODEL1603150001): Vitamin B12 metabolism
Organism: Homo sapiens
2 reactions and 1 gene.

1. NADH:cob(III)alamine oxidoreductase, EC 1.16.1.3
   H+ + NADH(2-) + 2 aquacob(III)alamin => 2 H2O + NAD(1-) + 2 cob(II)alamin  (cytoplasm)
   Evidence: PMID 14633777

2. cob(I)alamin adenosyltransferase, mitochondrial, EC 2.5.1.17
   H+ + ATP(4-) + cob(I)alamin <=> cobamamide + triphosphate(5-)  (mitochondrion)
   Genes: MMAA [HGNC:18871]
   Evidence: PMID 12438653, 14633777, 6313022
   Note: JLR (EC 2.5.1.17) IT